hypothetical protein (PA0702)

Organism: Pseudomonas aeruginosa PAO1
Location: Cytoplasmic Membrane
General function: fatty acid biosynthetic process, oxidation-reduction process
Specific function: oxidoreductase activity, iron ion binding

Gene Ontology:
Function: oxidoreductase activity; iron ion binding
Process: fatty acid biosynthetic process; oxidation-reduction process